# SamR regulon

Organism: Xanthomonas axonopodis pv. citri str. 306
Source: RegPrecise 3
Regulator type: Transcription factor
Regulation mode: repressor
Size: 8 genes in 4 operons
Method: comparative genomics reconstruction; positions are relative to the first gene's start codon

Regulated operons:
- metF2. Site: ATGCATTCATCGCGATGAAGCGAT at -57 (score 5.5). Genes: metF2 (XAC0791): 5,10-methylenetetrahydrofolate reductase (EC 1.5.1.20).
- samR-metH2-metH1. Site: ATCTCCATATCGCGATATAGAGAT at -28 (score 6.3). Genes: samR (XAC1561): Transcriptional regulator of methionine metabolism, ArsR family; metH2 (XAC1560): 5-methyltetrahydrofolate--homocysteine methyltransferase (EC 2.1.1.13); metH1 (XAC1559): 5-methyltetrahydrofolate--homocysteine methyltransferase (EC 2.1.1.13).
- metK. Site: ATCTTTTCATCCGAATTAAGGGAT at -33 (score 6.7). Genes: metK (XAC0813): S-adenosylmethionine synthetase (EC 2.5.1.6).
- metX2-metB-hom. Site: ATCTTTCCATCCGCATGAAGAGAT at -247 (score 6.8). Genes: metX2 (XAC3040): Homoserine O-acetyltransferase (EC 2.3.1.31); metB (XAC3039): Cystathionine gamma-synthase (EC 2.5.1.48); hom (XAC3038): Homoserine dehydrogenase (EC 1.1.1.3).

Biological process: Methionine metabolism
Effector: S-adenosylmethionine
Regulator family: ArsR
Regulator locus tag: XAC1561
Regulog: SamR - Xanthomonadales
